BABAM1 (Homo sapiens): relations recorded in PhosphoSitePlus

BABAM1 has its phosphorylation controlled by AKT1 [PMID 19651622, 19690332, 20071362, 20393185, 20562096, 20736484 and 21 more].